MNXR149361: 10-deoxysarpagine:NADP+ oxidoreductase

Reaction: vellosimine (MNXM1371242) + H(+) (MNXM1) + NADPH (MNXM738702) = NADP(+) (MNXM5) + 10-deoxysarpagine (MNXM732383)
Mass and charge balanced.
Compounds:
- vellosimine (MNXM1371242; chebi:18057), C19H20N2O, charge 0, SMILES C/C=C1/CN2C3CC4=C(NC5=CC=CC=C54)[C@@H]2C[C@@H]1[C@H]3C=O
- H(+) (MNXM1; mnx:PROTON), H, charge 1, SMILES [H+]
- NADPH (MNXM738702; chebi:57783), C21H26N7O17P3, charge -4, SMILES NC(=O)C1=CN([C@@H]2O[C@H](COP(=O)([O-])OP(=O)([O-])OC[C@H]3O[C@@H](N4C=NC5=C4N=CN=C5N)[C@H](OP(=O)([O-])[O-])[C@@H]3O)[C@@H](O)[C@H]2O)C=CC1
- NADP(+) (MNXM5; chebi:58349), C21H25N7O17P3, charge -3, SMILES NC(=O)C1=CC=C[N+]([C@@H]2O[C@H](COP(=O)([O-])OP(=O)([O-])OC[C@H]3O[C@@H](N4C=NC5=C4N=CN=C5N)[C@H](OP(=O)([O-])[O-])[C@@H]3O)[C@@H](O)[C@H]2O)=C1
- 10-deoxysarpagine (MNXM732383; chebi:16060), C19H22N2O, charge 0, SMILES C/C=C1/CN2C3CC4=C(NC5=CC=CC=C54)[C@@H]2C[C@@H]1[C@H]3CO
EC numbers: 1.1.1.273 (vellosimine dehydrogenase)

The same reaction in each source database:
- KEGG R05827 (10-deoxysarpagine:NADP+ oxidoreductase): 10-Deoxysarpagine + NADP+ <=> Vellosimine + NADPH + H+
- Rhea 20029: 10-deoxysarpagine + NADP(+) = vellosimine + NADPH + H(+)
- ModelSEED rxn04060 (10-deoxysarpagine:NADP+ oxidoreductase; R05827; vellosimine dehydrogenase): NADP + Sarpagan-17-ol = NADPH + H+ + Vellosimine
